PTPRJ: innate immunity interactions
Curated in InnateDB. Organism: Homo sapiens.

DDX17 physically interacts with PTPRJ (physical interaction). gst pull down, PMID 9115287; protein kinase assay, PMID 9115287
PTPRJ physically interacts with SQSTM1 (physical interaction). gst pull down, PMID 9115287
Phosphorylation of PTPRJ by SQSTM1 (phosphorylation; SQSTM1 as enzyme, PTPRJ as enzyme target). protein kinase assay, PMID 9115287